Enzyme class EC 1.21.-.-: Oxidoreductases > Catalyzing the reaction X-H + Y-H = 'X-Y'

Members:

- EC 1.21.1.-: With NAD(+) or NADP(+) as acceptor
- EC 1.21.3.-: With oxygen as acceptor
- EC 1.21.4.-: With a disulfide as acceptor
- EC 1.21.98.-: With other, known acceptors
- EC 1.21.99.-: With other acceptors
